2,7-dinitrofluorene
Homo sapiens, Comparative Toxicogenomics Database, MeSH C085049

Interactions in context:
- 2,7-dinitrofluorene inhibits the reaction [Tetrachlorodibenzodioxin results in increased activity of CYP1A1 protein] (PMID 18493746)
- 2,7-dinitrofluorene inhibits the reaction [Tetrachlorodibenzodioxin results in increased activity of CYP1A2 protein] (PMID 18493746)
